ModelSEED model template for microbial. Each reaction is followed by the functional roles that bring it into a model.

D-mannose-6-phosphate <=> D-fructose-6-phosphate (rxn00559; conditional)
  requires: Mannose-6-phosphate isomerase (EC 5.3.1.8) OR Mannose-6-phosphate isomerase, class I (EC 5.3.1.8)
D-Arabinose5-phosphate <=> D-Ribulose5-phosphate (rxn01117; conditional)
  requires: Arabinose 5-phosphate isomerase (EC 5.3.1.13)
UDP-glucose + inner core oligosaccharide lipid A <=> UDP + 5 H+ + glucosyl-inner core oligosaccharide lipid A (rxn08618; conditional)
  requires: UDP-glucose:(heptosyl) LPS alpha1,3-glucosyltransferase WaaG (EC 2.4.1.-)
UDP-glucose + glucosyl-inner core oligosaccharide lipid A <=> UDP + H+ + galactosyl-glucosyl-inner core oligosaccharide lipid A (rxn08583; conditional)
  requires: Lipopolysaccharide 1,6-galactosyltransferase (EC 2.4.1.-)
UDP-glucose + galactosyl-glucosyl-inner core oligosaccharide lipid A <=> UDP + H+ + glucosyl-galactosyl-glucosyl-inner core oligosaccharide lipid A (rxn08619; conditional)
  requires: UDP-glucose:(glucosyl)lipopolysaccharide alpha-1,3-glucosyltransferase WaaO (EC 2.4.1.-)
UDP-glucose + glucosyl-galactosyl-glucosyl-inner core oligosaccharide lipid A <=> UDP + H+ + glucosyl-glucosyl-galactosyl-glucosyl-inner core oligosaccharide lipid A (rxn08620; conditional)
  requires: UDP-galactose:(galactosyl) LPS alpha1,2-galactosyltransferase WaaW (EC 2.4.1.-)
ADP-L-glycero-D-manno-heptose + glucosyl-glucosyl-galactosyl-glucosyl-inner core oligosaccharide lipid A <=> ADP + H+ + core oligosaccharide lipid A (rxn08713; conditional)
  requires: Lipopolysaccharide 1,2-N-acetylglucosaminetransferase (EC 2.4.1.56)
ATP + heptosyl-heptosyl-kdo2-lipidA <=> ADP + H+ + phospho-heptosyl-heptosyl-kdo2-lipidA (rxn08708; conditional)
  requires: Lipopolysaccharide core biosynthesis protein WaaP (EC 2.7.-.-), heptosyl-I-kinase
ADP-L-glycero-D-manno-heptose + phospho-heptosyl-heptosyl-kdo2-lipidA <=> ADP + H+ + heptosyl-phospho-heptosyl-heptosyl-kdo2-lipidA (rxn08712; conditional)
  requires: Lipopolysaccharide heptosyltransferase III (EC 2.4.1.-)
ATP + heptosyl-phospho-heptosyl-heptosyl-kdo2-lipidA <=> ADP + H+ + phospho-heptosyl-phospho-heptosyl-heptosyl-kdo2-lipidA (rxn08709; conditional)
  requires: Lipopolysaccharide core biosynthesis protein RfaY
CMP-KDO + phospho-heptosyl-phospho-heptosyl-heptosyl-kdo2-lipidA <=> CMP + H+ + kdo-phospho-heptosyl-phospho-heptosyl-heptosyl-kdo2-lipidA (rxn08954; conditional)
  requires: Lipopolysaccharide core biosynthesis protein RfaZ
kdo2-lipid a + ADP-L-glycero-D-manno-heptose <=> ADP + H+ + heptosyl-kdo2-lipidA (rxn08710; conditional)
  requires: Lipopolysaccharide heptosyltransferase I (EC 2.4.1.-)
45 UDPglucuronate + 45 UDP-N-acetyl-D-galactosamine <=> 45 UDP + 45 H+ + 45 UMP + teichuronic acid (GlcA+GalNac, 45 repeating unit) (rxn09996; conditional)
  requires: Putative teichuronic acid biosynthesis glycosyl transferase TuaH AND Teichuronic acid biosynthesis protein TuaF AND Putative teichuronic acid biosynthesis glycosyl transferase TuaC AND Putative N-acetylgalactosaminyl-diphosphoundecaprenol glucuronosyltransferase AND Teichuronic acid biosynthesis protein TuaB AND Teichuronic acid biosynthesis protein TuaE, putative secreted polysaccharide polymerase
45 ATP + 45 D-Alanine + Prenol-45n teichoic acid => 45 PPi + 45 AMP + 45 H+ + Prenol-45n teichoic acid-alanine substituted (rxn10191; conditional)
  requires: D-alanyl transfer protein DltB AND Poly(glycerophosphate chain) D-alanine transfer protein DltD AND D-alanine--poly(phosphoribitol) ligase subunit 2 (EC 6.1.1.13) AND D-alanine--poly(phosphoribitol) ligase subunit 1 (EC 6.1.1.13)
45 UDP-glucose + Prenol-45n teichoic acid <=> 45 UDP + 45 H+ + Prenol-45n teichoic acid-glucose substituted (rxn10193; conditional)
  requires: Poly(glycerol-phosphate) alpha-glucosyltransferase (EC 2.4.1.52)
H2O + 30 UDP-glucose + 30 UDP-N-acetyl-D-galactosamine <=> 30 UDP + 60 H+ + 30 UMP + tcam (rxn10197; conditional)
  requires: Minor teichoic acid biosynthesis protein GgaB OR Minor teichoic acid biosynthesis protein GgaA
UDP-glucose + 1,2-Diacyl-sn-glycerol dihexadecanoyl <=> UDP + H+ + Monoglucosyl-1,2 dipalmitoylglycerol (rxn10280; conditional)
  requires: diglucosyldiacylglycerol synthase (LTA membrane anchor synthesis)
UDP-glucose + Monoglucosyl-1,2 dipalmitoylglycerol <=> UDP + H+ + Diglucosyl-1,2 dipalmitoylglycerol (rxn10271; conditional)
  requires: diglucosyldiacylglycerol synthase (LTA membrane anchor synthesis)
UDP-glucose + 1,2-Diacyl-sn-glycerol ditetradecanoyl <=> UDP + H+ + Monoglucosyl-1,2 dimyristoylglycerol (rxn10281; conditional)
  requires: diglucosyldiacylglycerol synthase (LTA membrane anchor synthesis)
UDP-glucose + Monoglucosyl-1,2 dimyristoylglycerol <=> UDP + H+ + Diglucosyl-1,2 dimyristoylglycerol (rxn10272; conditional)
  requires: diglucosyldiacylglycerol synthase (LTA membrane anchor synthesis)
UDP-glucose + 1,2-Diacyl-sn-glycerol dioctadecanoyl <=> UDP + H+ + Monoglucosyl-1,2 distearoylglycerol (rxn10282; conditional)
  requires: diglucosyldiacylglycerol synthase (LTA membrane anchor synthesis)
UDP-glucose + Monoglucosyl-1,2 distearoylglycerol <=> UDP + H+ + Diglucosyl-1,2 distearoylglycerol (rxn10273; conditional)
  requires: diglucosyldiacylglycerol synthase (LTA membrane anchor synthesis)
UDP-glucose + 1,2-Diisoheptadecanoyl-sn-glycerol <=> UDP + H+ + Monoglucosyl-1,2 diisoheptadecanoylglycerol (rxn10283; conditional)
  requires: diglucosyldiacylglycerol synthase (LTA membrane anchor synthesis)
UDP-glucose + Monoglucosyl-1,2 diisoheptadecanoylglycerol <=> UDP + H+ + Diglucosyl-1,2 diisoheptadecanoylglycerol (rxn10274; conditional)
  requires: diglucosyldiacylglycerol synthase (LTA membrane anchor synthesis)
UDP-glucose + 1,2-Dianteisoheptadecanoyl-sn-glycerol <=> UDP + H+ + Monoglucosyl-1,2 dianteisoheptadecanoylglycerol (rxn10284; conditional)
  requires: diglucosyldiacylglycerol synthase (LTA membrane anchor synthesis)
UDP-glucose + Monoglucosyl-1,2 dianteisoheptadecanoylglycerol <=> UDP + H+ + Diglucosyl-1,2 dianteisoheptadecanoylglycerol (rxn10275; conditional)
  requires: diglucosyldiacylglycerol synthase (LTA membrane anchor synthesis)
UDP-glucose + 1,2-Diisotetradecanoyl-sn-glycerol <=> UDP + H+ + Monoglucosyl-1,2 diisotetradecanoylglycerol (rxn10285; conditional)
  requires: diglucosyldiacylglycerol synthase (LTA membrane anchor synthesis)
UDP-glucose + Monoglucosyl-1,2 diisotetradecanoylglycerol <=> UDP + H+ + Diglucosyl-1,2 diisotetradecanoylglycerol (rxn10276; conditional)
  requires: diglucosyldiacylglycerol synthase (LTA membrane anchor synthesis)
UDP-glucose + 1,2-Diisopentadecanoyl-sn-glycerol <=> UDP + H+ + Monoglucosyl-1,2 diisopentadecanoylglycerol (rxn10286; conditional)
  requires: diglucosyldiacylglycerol synthase (LTA membrane anchor synthesis)
UDP-glucose + Monoglucosyl-1,2 diisopentadecanoylglycerol <=> UDP + H+ + Diglucosyl-1,2 diisopentadecanoylglycerol (rxn10277; conditional)
  requires: diglucosyldiacylglycerol synthase (LTA membrane anchor synthesis)
UDP-glucose + 1,2-Dianteisopentadecanoyl-sn-glycerol <=> UDP + H+ + Monoglucosyl-1,2 dianteisopentadecanoylglycerol (rxn10287; conditional)
  requires: diglucosyldiacylglycerol synthase (LTA membrane anchor synthesis)
UDP-glucose + Monoglucosyl-1,2 dianteisopentadecanoylglycerol <=> UDP + H+ + Diglucosyl-1,2 dianteisopentadecanoylglycerol (rxn10278; conditional)
  requires: diglucosyldiacylglycerol synthase (LTA membrane anchor synthesis)
UDP-glucose + 1,2-Diisohexadecanoyl-sn-glycerol <=> UDP + H+ + Monoglucosyl-1,2 diisohexadecanoylglycerol (rxn10288; conditional)
  requires: diglucosyldiacylglycerol synthase (LTA membrane anchor synthesis)
UDP-glucose + Monoglucosyl-1,2 diisohexadecanoylglycerol <=> UDP + H+ + Diglucosyl-1,2 diisohexadecanoylglycerol (rxn10279; conditional)
  requires: diglucosyldiacylglycerol synthase (LTA membrane anchor synthesis)
24 UDP-glucose + Palmitoyllipoteichoic acid (n=24), linked, unsubstituted <=> 24 UDP + 24 H+ + Palmitoyllipoteichoic acid (n=24), linked, glucose substituted (rxn10298; conditional)
  requires: Poly(glycerol-phosphate) alpha-glucosyltransferase (EC 2.4.1.52)
24 UDP-glucose + Myristoyllipoteichoic acid (n=24), linked, unsubstituted <=> 24 UDP + 24 H+ + Myristoyllipoteichoic acid (n=24), linked, glucose substituted (rxn10299; conditional)
  requires: Poly(glycerol-phosphate) alpha-glucosyltransferase (EC 2.4.1.52)
24 UDP-glucose + Stearoyllipoteichoic acid (n=24), linked, unsubstituted <=> 24 UDP + 24 H+ + Stearoyllipoteichoic acid (n=24), linked, glucose substituted (rxn10300; conditional)
  requires: Poly(glycerol-phosphate) alpha-glucosyltransferase (EC 2.4.1.52)
24 UDP-glucose + Isoheptadecanoyllipoteichoic acid (n=24), linked, unsubstituted <=> 24 UDP + 24 H+ + Isoheptadecanoyllipoteichoic acid (n=24), linked, glucose substituted (rxn10301; conditional)
  requires: Poly(glycerol-phosphate) alpha-glucosyltransferase (EC 2.4.1.52)
24 UDP-glucose + Anteisoheptadecanoyllipoteichoic acid (n=24), linked, unsubstituted <=> 24 UDP + 24 H+ + Anteisoheptadecanoyllipoteichoic acid (n=24), linked, glucose substituted (rxn10302; conditional)
  requires: Poly(glycerol-phosphate) alpha-glucosyltransferase (EC 2.4.1.52)
24 UDP-glucose + Isotetradecanoyllipoteichoic acid (n=24), linked, unsubstituted <=> 24 UDP + 24 H+ + Isotetradecanoyllipoteichoic acid (n=24), linked, glucose substituted (rxn10303; conditional)
  requires: Poly(glycerol-phosphate) alpha-glucosyltransferase (EC 2.4.1.52)
24 UDP-glucose + Isopentadecanoyllipoteichoic acid (n=24), linked, unsubstituted <=> 24 UDP + 24 H+ + Isopentadecanoyllipoteichoic acid (n=24), linked, glucose substituted (rxn10304; conditional)
  requires: Poly(glycerol-phosphate) alpha-glucosyltransferase (EC 2.4.1.52)
24 UDP-glucose + Anteisopentadecanoyllipoteichoic acid (n=24), linked, unsubstituted <=> 24 UDP + 24 H+ + Anteisopentadecanoyllipoteichoic acid (n=24), linked, glucose substituted (rxn10305; conditional)
  requires: Poly(glycerol-phosphate) alpha-glucosyltransferase (EC 2.4.1.52)
24 UDP-glucose + Isohexadecanoyllipoteichoic acid (n=24), linked, unsubstituted <=> 24 UDP + 24 H+ + Isohexadecanoyllipoteichoic acid (n=24), linked, glucose substituted (rxn10306; conditional)
  requires: Poly(glycerol-phosphate) alpha-glucosyltransferase (EC 2.4.1.52)
24 ATP + 24 D-Alanine + Palmitoyllipoteichoic acid (n=24), linked, unsubstituted => 24 PPi + 24 AMP + 24 H+ + Palmitoyllipoteichoic acid (n=24), linked, D-alanine substituted (rxn10316; conditional)
  requires: Poly(glycerophosphate chain) D-alanine transfer protein DltD
24 ATP + 24 D-Alanine + Myristoyllipoteichoic acid (n=24), linked, unsubstituted => 24 PPi + 24 AMP + 26 H+ + Myristoyllipoteichoic acid (n=24), linked, D-alanine substituted (rxn10317; conditional)
  requires: Poly(glycerophosphate chain) D-alanine transfer protein DltD
24 ATP + 24 D-Alanine + Stearoyllipoteichoic acid (n=24), linked, unsubstituted => 24 PPi + 24 AMP + 24 H+ + Stearoyllipoteichoic acid (n=24), linked, D-alanine substituted (rxn10318; conditional)
  requires: Poly(glycerophosphate chain) D-alanine transfer protein DltD
24 ATP + 24 D-Alanine + Isoheptadecanoyllipoteichoic acid (n=24), linked, unsubstituted => 24 PPi + 24 AMP + 24 H+ + Isoheptadecanoyllipoteichoic acid (n=24), linked, D-alanine substituted (rxn10319; conditional)
  requires: Poly(glycerophosphate chain) D-alanine transfer protein DltD
24 ATP + 24 D-Alanine + Anteisoheptadecanoyllipoteichoic acid (n=24), linked, unsubstituted => 24 PPi + 24 AMP + 24 H+ + Anteisoheptadecanoyllipoteichoic acid (n=24), linked, D-alanine substituted (rxn10320; conditional)
  requires: Poly(glycerophosphate chain) D-alanine transfer protein DltD
24 ATP + 24 D-Alanine + Isotetradecanoyllipoteichoic acid (n=24), linked, unsubstituted => 24 PPi + 24 AMP + 24 H+ + Isotetradecanoyllipoteichoic acid (n=24), linked, D-alanine substituted (rxn10321; conditional)
  requires: Poly(glycerophosphate chain) D-alanine transfer protein DltD
24 ATP + 24 D-Alanine + Isopentadecanoyllipoteichoic acid (n=24), linked, unsubstituted => 24 PPi + 24 AMP + 24 H+ + Isopentadecanoyllipoteichoic acid (n=24), linked, D-alanine substituted (rxn10322; conditional)
  requires: Poly(glycerophosphate chain) D-alanine transfer protein DltD
24 ATP + 24 D-Alanine + Anteisopentadecanoyllipoteichoic acid (n=24), linked, unsubstituted => 24 PPi + 24 AMP + 23 H+ + Anteisopentadecanoyllipoteichoic acid (n=24), linked, D-alanine substituted (rxn10323; conditional)
  requires: Poly(glycerophosphate chain) D-alanine transfer protein DltD
24 ATP + 24 D-Alanine + Isohexadecanoyllipoteichoic acid (n=24), linked, unsubstituted => 24 PPi + 24 AMP + 24 H+ + Isohexadecanoyllipoteichoic acid (n=24), linked, D-alanine substituted (rxn10324; conditional)
  requires: Poly(glycerophosphate chain) D-alanine transfer protein DltD
H+ [outside] + Glucuronate [outside] <=> H+ [inside] + Glucuronate [inside] (rxn05574; conditional)
  requires: Hexuronate transporter
H+ [outside] + D-Galacturonate [outside] <=> H+ [inside] + D-Galacturonate [inside] (rxn05673; conditional)
  requires: Hexuronate transporter

Name of this pathway: Cell Wall and Capsule